A biochemical reaction

Equation:
2'-Deoxymugineic acid + NAD+ <=> 3''-Deamino-3''-oxonicotianamine + NADH + H+

Compounds:
- NAD+ (C00003, C21H28N7O14P2)
- NADH (C00004, C21H29N7O14P2)
- H+ (C00080, H)
- 2'-Deoxymugineic acid (C15485, C12H20N2O7)
- 3''-Deamino-3''-oxonicotianamine (C15486, C12H18N2O7)

Substrate-product pairs:
- NAD+ / NADH (RC00001)
- 2'-Deoxymugineic acid / 3''-Deamino-3''-oxonicotianamine (RC00031)

Pathways:
- Biosynthesis of various plant secondary metabolites (map00999)
- Metabolic pathways (map01100)
- Biosynthesis of secondary metabolites (map01110)

Modules:
- Mugineic acid biosynthesis, methionine => 3-epihydroxymugineic acid (M00953)

Name of this reaction: 2'-deoxymugineic acid:NAD+ 3''-oxidoreductase
KEGG reaction R07141

Enzymes:
- 3''-deamino-3''-oxonicotianamine reductase (EC 1.1.1.285)

Orthologs:
- 3''-deamino-3''-oxonicotianamine reductase (DMAS1, K22374): Arabidopsis AT1G59950, AT1G59960

Cross-references:
- RHEA: 16144
